Reaction: Reduced glutathione + 7-Chloro-4-nitrobenzo-2-oxa-1,3-diazole <-> HCl + S-(4-Nitrophenyl-2-oxa-1,3-diazole)glutathione (SABIO-RK)
MetaNetX Reaction: MNXR129811

Plasmodium falciparum: glutathione transferase (EC 2.5.1.18).
  - 7-Chloro-4-nitrobenzo-2-oxa-1,3-diazole + Reduced glutathione => S-(4-Nitrophenyl-2-oxa-1,3-diazole)glutathione + HCl; rate law Ordered Bi Bi; recombinant; pH 5, 25 °C; Km(7-Chloro-4-nitrobenzo-2-oxa-1,3-diazole) 0.0025 M, kcat 15 s^-1, concentration(7-Chloro-4-nitrobenzo-2-oxa-1,3-diazole) 0.0002 to 0.002 M, concentration(Reduced glutathione) 0.0001 to 0.001 M